Text mining of the figure suggests these Homo sapiens genes: VCP, STAT3, BAG3
Text mining of the figure suggests these Mus musculus genes: Vcp, Stat3, Bag3

Caption: The illustration of the comprehensive signaling pathway and cellular processes regulated by HSP22 associated with cytoprotection in the heart. HSP22 interacts with AKT and VCP, inducing iNOS expression via activating NF-kB; it also facilitates multiple proteins’ subcellular translocation, such as STAT3, iNOS, modulating gene transcription in nucleus and mitochondrial function. HSP22 participates in activation of proteasomes regulating protein degradation and is involved in cardiac metabolism, ATP production, and ROS production and oxidative stress. HSP22 interacts with BAG3, modulating cardiac autophagy. Red arrows indicate increase or activation; green arrow indicates inhibition.
Paper: Heat Shock Protein 22 in Physiological and Pathological Hearts: Small Molecule, Large Potentials. Xiaonan Sun, et al. Cells. 2022 Jan;11(1):114. PMC8750610, F1
Pathway figure: Heat Shock Protein 22 in Physiological and Pathological Hearts: Small Molecule, Large Potentials
